EC 3.1.1.44: 4-methyloxaloacetate esterase

Class: Hydrolases (EC 3.-.-.-) > Acting on ester bonds (EC 3.1.-.-) > Carboxylic ester hydrolases (EC 3.1.1.-)
Reaction catalysed:
- oxaloacetate 4-methyl ester + H2O = methanol + oxaloacetate + H(+)
Rhea reactions: oxaloacetate 4-methyl ester + H2O = methanol + oxaloacetate + H(+) (RHEA:10564)
